Pathway figure: The N-linked protein glycosylation pathway
Paper: Identification of DPAGT1 as a new gene in which mutations cause a congenital myasthenic syndrome. Katsiaryna Belaya, et al. Ann N Y Acad Sci. 2012 Dec;1275:29-35. PMC6044425, Figure 2
Possible Homo sapiens genes, matched automatically to the figure's text: GFPT1, ALG13, DPAGT1, DOLK, DPM2, DPM1, DPM3, ALG5, ALG1, ALG3, ALG6, ALG10

Caption: Schematic representation of the N-linked protein glycosylation pathway. N-linked protein glycosylation takes place in the ER. It starts with the assembly of the core glycan on the lipid dolichol. Different saccharides are added to the lipid sequentially by different enzymes. The first stage of oligosaccharide assembly takes place on the cytoplasmic face of the ER, where a series of glycosyltransferases uses a cytoplasmic pool of soluble nucleotide sugar donors as substrates for dolichol glycosylation. These nucleotide-monosaccharides are synthesized by multiple cytosolic enzymes, one of which is GFPT1 (involved in the synthesis of UDP-GlcNAc). The first sugar—N-acetylglucoseamine (GlcNAc)—is added to dolichol by the enzyme DPAGT1. The second GlcNAc is transferred by the Alg13/Alg14 complex, where Alg13 is a catalytic subunit and Alg14 is an anchoring subunit that targets Alg13 to the ER membrane. Addition of the first mannose is carried out by Alg1, while Alg2 and Alg11 sequentially add four more mannose residues. Next, the resulting Dol-P-P-GlcNAc2 Man5 intermediate is flipped so that the oligosaccharide is facing inside the ER lumen. This step is carried out by an as yet unknown mechanism. Addition of subsequent sugar moieties is carried out inside the ER lumen. Here, the monosaccharide donor substrates are dolichyl-phosphate–linked monosaccharides Dol-P-mannose and Dol-P-glucose, which are synthesized on the cytoplasmic face of the ER by Dpm1/2/3 and Alg5 enzymes, respectively. Extension of Dol-P-oligosaccharide is carried out by Alg3, Alg9, and Alg12, which add four mannose residues. The final three glucose residues are added by Alg6, Alg8, and Alg10, completing the assembly of the core glycan. The core glycan is then transferred to asparagine residues of nascent proteins by the multimeric oligosaccharyl transferase complex (OST). The core glycan can then be modified inside the ER and Golgi to yield the final complex saccharide structure found on the mature proteins. Mutations in many of the enzymes of the N-linked protein glycosylation pathway have been associated with diseases. In this figure, genes in which mutations are known to lead to the development of CDG disorders are shown in blue. Genes in which mutations cause development of CMS are enclosed in red boxes.
